MNXR194425: 5'-(N(7)-methyl 5'-triphosphoguanosine)-[mRNA] diphosphatase

Reaction: a 5'-end diphospho-ribonucleoside in mRNA (MNXM1135064) + N(7)-methyl-GMP (MNXM1314) = a 5'-end (N(7)-methyl 5'-triphosphoguanosine)-ribonucleoside in mRNA (MNXM1135066) + H2O (WATER)
Not balanced or not checked.
Compounds:
- a 5'-end diphospho-ribonucleoside in mRNA (MNXM1135064; rheaG:17165)
- N(7)-methyl-GMP (MNXM1314; chebi:58285), C11H15N5O8P, charge -1, SMILES C[N+]1=CN([C@@H]2O[C@H](COP(=O)([O-])[O-])[C@@H](O)[C@H]2O)C2=C1C(=O)NC(N)=N2
- a 5'-end (N(7)-methyl 5'-triphosphoguanosine)-ribonucleoside in mRNA (MNXM1135066; rheaG:17167)
- H2O (WATER; mnx:WATER), H2O, charge 0, SMILES [H]O[H]
EC numbers: 3.6.1.59 (5'-(N(7)-methyl 5'-triphosphoguanosine)-[mRNA] diphosphatase)

The same reaction in each source database:
- Rhea 65388: a 5'-end (N(7)-methyl 5'-triphosphoguanosine)-ribonucleoside in mRNA + H2O = a 5'-end diphospho-ribonucleoside in mRNA + N(7)-methyl-GMP + 2 H(+)
